FBXO4: innate immunity interactions
Curated in InnateDB. Organism: Homo sapiens.

- FBXO4 interacts with CUL1 (physical association). anti tag coimmunoprecipitation, epithelial cell, cervical cancer cell line, PMID 16278047; affinity chromatography technology, PMID 17353931; affinity chromatography technology, PMID 10531035; affinity chromatography technology, PMID 22013077; affinity chromatography technology, PMID 16278047; anti tag coimmunoprecipitation, PMID 23108047; affinity chromatography technology, PMID 22268729; affinity chromatography technology, PMID 23319600
- FBXO4 interacts with LYL1 (physical association; FBXO4 dna). chromatin immunoprecipitation array, lymphocyte, chronic myeloid leukemia cell line, PMID 18160048
- FBXO4 interacts with SKP1 (physical association). anti tag coimmunoprecipitation, epithelial cell, cervical cancer cell line, PMID 16278047; affinity chromatography technology, PMID 17353931; affinity chromatography technology, PMID 10531035; affinity chromatography technology, PMID 16278047; affinity chromatography technology, PMID 24019069